RCOR1 (REST corepressor 1)
Signalling relations curated in SPIKE. Organism: Homo sapiens.

Member of: BHC (complex); HDAC1-LSD1-COREST (complex)
Upstream: mir-9 inhibits (-) RCOR1 [Packer 2008, PMID 19118166]
Upstream: SUMO2 activates (+) the regulation of SCN3A by HDAC1-LSD1-COREST by physical interaction, acting on RCOR1 [Ouyang 2009, PMID 19394292]
Downstream: RCOR1 activates (+) KDM1A by physical interaction [Shi 2007, PMID 17218267]
Interacts with: DBP [PMID 15140983]; SMARCA4 (Y2H) [PMID 12192000, 17145710]; SMARCC2 (Y2H) [PMID 12192000, 17145710]; SUMO3 (IP) [PMID 19394292]; SUMO2 (IP) [PMID 19394292]; SMARCE1 (Y2H) [PMID 12192000, 17145710]; HDAC1 (Y2H) [PMID 17145710]; REST (IP) [PMID 10449787, 19394292]; KDM1A (IP) [PMID 19703393]; HDAC2 (Y2H) [PMID 17145710]